Abnormal, Foraging activity and behavior leads to Decrease, Number of worker bees
Key event relationship 569, AOP-Wiki
Upstream event: Abnormal, Foraging activity and behavior
Downstream event: Decrease, Number of worker bees

Part of:
- Increased metabolic stress contributes to abnormal foraging and leads to colony loss/failure (AOP 81)
- Suppression of immune system contributes to abnormal foraging and leads to colony loss/failure (AOP 85)